MNXR180544: JM_Cre_542

Reaction: hydrogencarbonate [side 1] = Extracellular Bicarbonate [side 2]
Not balanced or not checked. Transport between compartments.
Compounds:
- hydrogencarbonate (MNXM1094693; chebi:17544), CHO3, charge -1, SMILES [H]OC(=O)[O-]
- Extracellular Bicarbonate (MNXM511926; seedM:cpd29993)

The same reaction in each source database:
- ModelSEED rxn34072 (JM_Cre_542): Extracellular Bicarbonate [outside] = H2CO3 [inside]
